# Nucleoside diphosphate kinase 1 (NDK1, UniProt P39207)

Organism: Arabidopsis thaliana
Cofactors: Mg2+
EC: 2.7.4.6

## Function
Major role in the synthesis of nucleoside triphosphates other than ATP. The ATP gamma phosphate is transferred to the NDP beta phosphate via a ping-pong mechanism, using a phosphorylated active-site intermediate. Plays a role in response to reactive oxygen species (ROS) stress.

## Reactions catalysed
Uridine 5'-diphosphate + Adenosine triphosphate <=> Uridine triphosphate + Adenosine diphosphate